Organism: Homo sapiens

Ligands in cell-cell communication lists:
1. Serotonin: listed by MEBOCOST, MetaLinksDB; metabolite receptor; metabolite activation; PMID 23183509
2. 5-HT-DOPA (made or released through DDC): listed by CellChatDB v2; SerotoninDopamin signalling; non-protein signaling
3. 5HT (made or released through TPH1+TPH2+DDC+SLC18A1+SLC18A2): listed by NeuronChatDB; Neurotransmitter
4. DDC (Aromatic-L-amino-acid decarboxylase): listed by OmniPath ligrecextra
5. Dopamine: listed by MetaLinksDB; metabolite activation
6. SerotoninDopamin (made or released through DDC): listed by CellPhoneDB v5; Signaling by Serotonin/Dopamine; ligand-receptor

Receptor: HTR3B
Protein name: 5-hydroxytryptamine receptor 3B